SLC17A7: pathway-derived functional interactions
Reactome functional interaction network. Organism: Homo sapiens.

- SLC17A7 acts on [catalysis, same complex, shared input] CPLX1, PPFIA1, PPFIA2, PPFIA3, PPFIA4, RIMS1, SNAP25, STX1A, STXBP1, TSPOAP1.
- SLC17A7 acts on and is acted on by [activation, catalysis, same complex, shared input] UNC13B.
- SLC17A7 is functionally linked, without direction, to [same complex] RAB3A, SYT1, VAMP2.